2,4-dinitrofluorobenzene sulfonic acid
Homo sapiens, Comparative Toxicogenomics Database, MeSH C045305

2,4-dinitrofluorobenzene sulfonic acid results in increased expression of mRNA:
- CCL13, CCL19, CCR5, CCR7, CDH1, GLYCAM1, TLR2 (PMID 17936526)
